Pathway figure: Gram-negative bacteria and their lipopolysaccharides in Alzheimer’s disease: pathologic roles and therapeutic implications
Paper: Gram-negative bacteria and their lipopolysaccharides in Alzheimer’s disease: pathologic roles and therapeutic implications. Hyeon soo Kim, et al. Transl Neurodegener. 2021;10:49. PMC8650380, F2
Possible Homo sapiens genes, matched automatically to the figure's text: MMP8, TLR4, MYD88, NLRP1
Possible Mus musculus genes, matched automatically to the figure's text: Mmp8, Tlr4, Myd88

Caption: The pathological mechanisms underlying the effect of gram-negative bacteria in Alzheimer’s disease. The gram-negative bacteria produce a variety of exotoxins, such as gingipain, methylglyoxal (MG), bacterial amyloid, vacuolating cytotoxin (VacA), bacterial amino-acid, heme carrier protein (Hcp1), matrix metalloproteinase-8 (MMP8), phosphorylcholine, short-chain fatty acid (SCFA), and tryptophan. The gram-negative bacteria and exotoxins can penetrate the BBB and affect the AD-related pathology. Concerning Aβ aggregation, MG and gingipain are involved in the increase of Aβ production; bacterial amyloid and gram-negative bacteria can induce Aβ aggregation. Concerning hyperphosphorylated tau and neurofibrillary tangles, gingipain, MG, and gram-negative bacteria can provoke the hyperphosphorylation of tau; gingipain and gram-negative bacteria can also promote the aggregation of phosphorylated tau. Concerning neuroinflammation, the Aβ-induced activation of microglia and astrocytes contributes to a neuroinflammatory response, affecting neurodegeneration. The gram-negative bacteria and gingipain can increase the release of inflammatory cytokines. Concerning neurodegeneration, gingipain, MG, and gram-negative bacteria can induce neuronal death. The gram-negative bacteria provoke neuronal loss through the activation of the neuronal TLR4 signaling pathway. Hcp1: Heme carrier protein; IL-6: Interleukin 6; IL-1β: Interleukin 1β; IL-18: Interleukin 18; MMP8: Matrix metalloproteinase-8; NLRP1: Nod-like receptor protein 1; RAGE: Receptor for advanced glycation end products; SCFA: Short-chain fatty acid; TNF-α: Tumor necrosis factor α; VacA: Vacuolating cytotoxin A
